MNXR133385: tyrosinase

Reaction: L-dopa + O2 = L-dopaquinone + H2O2
Mass and charge balanced.
EC numbers: 1.14.18.1 (tyrosinase)

The same reaction in each source database:
- SABIO-RK 7341: O2 + L-Dopa = H2O2 + L-Dopaquinone
